CoV Envelope protein
Class: protein
Family: Coronavirus (CoV) proteins

Ligands:
- iPep-SARS2-E (inhibitor, inhibition; sars-cov-2; PMID 38483887)